Interconnection between endoplasmic reticulum (ER) stress/unfolded protein response (UPR) pathways and mitochondria-NLRP3 inflammasome in allergic diseases
Endoplasmic Reticulum Stress and Allergic Diseases. Jae Seok Jeong, et al. Curr Allergy Asthma Rep. 2017;17(12):82. PMC5683051, F1

Interconnection between endoplasmic reticulum (ER) stress/unfolded protein response (UPR) pathways and mitochondria-NLRP3 inflammasome in allergic diseases. The accumulation of misfolded/unfolded proteins in the ER lumen activates UPR, which is mediated by three ER transmembrane stress sensors including inositol-requiring 1α (IRE1α), double-stranded RNA-dependent protein kinase (PKR)-like ER kinase (PERK), and activating transcription factor 6 (ATF6). In a condition of ER stress, an abundant ER chaperone, glucose-regulated protein 78 (GRP78), preferentially associates with accumulated misfolded/unfolded proteins. Dissociation of GRP78 from the ER stress sensors, or direct engagement of misfolded/unfolded protein to IRE1α, transmits signals about folding status of ER to the cytosol and nucleus. The canonical aspect of UPR regulates the secretory pathway of ER and attempts to reduce ER stress through reducing demand of protein folding, promoting ER-associated degradation (ERAD) and gene expression involved in cell survival (e.g., autophagy), and increasing ER chaperones to defend cells from ER stress. If cells fail to resolve ER stress, these adaptive responses will initiate apoptosis, mainly through C/EBP homologous protein (CHOP). In addition to this canonical aspect of UPR pathways, close interrelationship between ER/UPR pathways and cellular inflammatory platforms including mitochondria (e.g., oxidative stress from mitochondrial reactive oxygen species (ROS); mtROS) and NLRP3 inflammasome (an interleukin-1β producing platform) may be critically implicated in a unique form of corticosteroid-resistant type 2 allergic immune response

Candidate Homo sapiens genes, from OCR of the figure and alias matching: ATF6, EIF2A, ATF4, MT-ATP6, IL1B, NLRP3
